Organism: Homo sapiens
Source: CollecTRI2
Regulator class: candidate transcription cofactor
Content: signed links from curated resources and from text mining of abstracts (ExTRI2); counts in brackets are statements of an increase or a decrease

Activated targets (5):
- CCNB1 (cyclin B1): ExTRI2; PMID 36444304
- CCND2 (cyclin D2): ExTRI2; PMID 36444304
- PDXP (pyridoxal phosphatase): ExTRI2; PMID 29229852
- POU5F1 (POU class 5 homeobox 1): ExTRI2; PMID 36444304
- ZBTB16 (zinc finger and BTB domain containing 16): ExTRI2; PMID 36444304

Repressed targets (1):
- BAP1 (BRCA1 associated deubiquitinase 1): ExTRI2; PMID 29787736

Targets with no sign in the literature, given a positive sign by the database's default rules (4):
- DNAH8 (dynein axonemal heavy chain 8): ExTRI2; PMID 25384982
- MYOD1 (myogenic differentiation 1): ExTRI2; PMID 22569126
- REST (RE1 silencing transcription factor): ExTRI2; PMID 25786798
- TP53 (tumor protein p53): ExTRI2; PMID 24205157

Regulator: CHD2 (chromodomain helicase DNA binding protein 2)
